benzyloxycarbonylvalyl-alanyl-aspartyl fluoromethyl ketone
Mus musculus, Comparative Toxicogenomics Database, MeSH C096713

Interactions in context:
- benzyloxycarbonylvalyl-alanyl-aspartyl fluoromethyl ketone inhibits the reaction [[manganese chloride results in increased abundance of Manganese] which results in decreased phosphorylation of AKT1 protein] (PMID 31676349)
- benzyloxycarbonylvalyl-alanyl-aspartyl fluoromethyl ketone inhibits the reaction [bisphenol A results in increased activity of BAX protein] (PMID 33485121)
- benzyloxycarbonylvalyl-alanyl-aspartyl fluoromethyl ketone inhibits the reaction [[manganese chloride results in increased abundance of Manganese] which results in increased expression of BAX protein] (PMID 31676349)
- benzyloxycarbonylvalyl-alanyl-aspartyl fluoromethyl ketone inhibits the reaction [bisphenol A results in decreased activity of BCL2 protein] (PMID 33485121)
- benzyloxycarbonylvalyl-alanyl-aspartyl fluoromethyl ketone inhibits the reaction [9,10-Dimethyl-1,2-benzanthracene results in increased cleavage of CASP3 protein] (PMID 35908932)
- benzyloxycarbonylvalyl-alanyl-aspartyl fluoromethyl ketone inhibits the reaction [bisphenol A results in increased activity of CASP3 protein] (PMID 33485121)
- benzyloxycarbonylvalyl-alanyl-aspartyl fluoromethyl ketone inhibits the reaction [Cadmium results in increased cleavage of CASP3 protein] (PMID 33396178)
- benzyloxycarbonylvalyl-alanyl-aspartyl fluoromethyl ketone inhibits the reaction [Cadmium results in decreased expression of CASP9 protein] (PMID 33396178)
- benzyloxycarbonylvalyl-alanyl-aspartyl fluoromethyl ketone inhibits the reaction [bisphenol A results in decreased activity of CCND1 protein] (PMID 33485121)
- benzyloxycarbonylvalyl-alanyl-aspartyl fluoromethyl ketone inhibits the reaction [bisphenol A results in decreased activity of CCND2 protein] (PMID 33485121)
- benzyloxycarbonylvalyl-alanyl-aspartyl fluoromethyl ketone inhibits the reaction [bisphenol A results in decreased expression of CLDN1 mRNA] (PMID 33485121)
- benzyloxycarbonylvalyl-alanyl-aspartyl fluoromethyl ketone inhibits the reaction [bisphenol A results in decreased expression of CLDN4 mRNA] (PMID 33485121)
- benzyloxycarbonylvalyl-alanyl-aspartyl fluoromethyl ketone inhibits the reaction [[manganese chloride results in increased abundance of Manganese] which results in decreased phosphorylation of CREB1 protein] (PMID 31676349)
- benzyloxycarbonylvalyl-alanyl-aspartyl fluoromethyl ketone inhibits the reaction [[manganese chloride results in increased abundance of Manganese] which results in decreased phosphorylation of MAPK1 protein] (PMID 31676349)
- benzyloxycarbonylvalyl-alanyl-aspartyl fluoromethyl ketone inhibits the reaction [[manganese chloride results in increased abundance of Manganese] which results in decreased phosphorylation of MAPK3 protein] (PMID 31676349)
- [ZFP91 protein co-treated with benzyloxycarbonylvalyl-alanyl-aspartyl fluoromethyl ketone co-treated with SM 164 co-treated with TNF protein] results in increased phosphorylation of MLKL protein (PMID 34942311)
- [ZFP91 protein co-treated with benzyloxycarbonylvalyl-alanyl-aspartyl fluoromethyl ketone co-treated with TNF protein] affects the reaction [MLKL protein binds to MLKL protein] (PMID 34942311)
- benzyloxycarbonylvalyl-alanyl-aspartyl fluoromethyl ketone promotes the reaction [[manganese chloride results in increased abundance of Manganese] which results in decreased expression of NTF3 protein] (PMID 31676349)
- benzyloxycarbonylvalyl-alanyl-aspartyl fluoromethyl ketone inhibits the reaction [[manganese chloride results in increased abundance of Manganese] which results in decreased expression of NTRK3 protein] (PMID 31676349)
- benzyloxycarbonylvalyl-alanyl-aspartyl fluoromethyl ketone inhibits the reaction [bisphenol A results in decreased expression of OCLN mRNA] (PMID 33485121)
- benzyloxycarbonylvalyl-alanyl-aspartyl fluoromethyl ketone inhibits the reaction [Cadmium results in increased cleavage of PARP1 protein] (PMID 33396178)
- benzyloxycarbonylvalyl-alanyl-aspartyl fluoromethyl ketone inhibits the reaction [bisphenol A results in decreased activity of PCNA protein] (PMID 33485121)
- [benzyloxycarbonylvalyl-alanyl-aspartyl fluoromethyl ketone co-treated with SM 164 co-treated with TNF protein] results in increased phosphorylation of RIPK1 protein (PMID 34942311)
- [benzyloxycarbonylvalyl-alanyl-aspartyl fluoromethyl ketone co-treated with TNF protein] promotes the reaction [RIPK1 protein binds to RIPK1 protein] (PMID 34942311)
- [benzyloxycarbonylvalyl-alanyl-aspartyl fluoromethyl ketone co-treated with TNF protein] promotes the reaction [RIPK1 protein binds to RIPK3 protein] (PMID 34942311)
- necrostatin-1 inhibits the reaction [ZFP91 protein promotes the reaction [[benzyloxycarbonylvalyl-alanyl-aspartyl fluoromethyl ketone co-treated with SM 164 co-treated with TNF protein] results in increased phosphorylation of RIPK1 protein]] (PMID 34942311)
- ZFP91 protein affects the reaction [[benzyloxycarbonylvalyl-alanyl-aspartyl fluoromethyl ketone co-treated with TNF protein] promotes the reaction [RIPK1 protein binds to RIPK1 protein]] (PMID 34942311)
- ZFP91 protein promotes the reaction [[benzyloxycarbonylvalyl-alanyl-aspartyl fluoromethyl ketone co-treated with SM 164 co-treated with TNF protein] results in increased phosphorylation of RIPK1 protein] (PMID 34942311)
- ZFP91 protein promotes the reaction [[benzyloxycarbonylvalyl-alanyl-aspartyl fluoromethyl ketone co-treated with TNF protein] promotes the reaction [RIPK1 protein binds to RIPK3 protein]] (PMID 34942311)
- [benzyloxycarbonylvalyl-alanyl-aspartyl fluoromethyl ketone co-treated with SM 164 co-treated with TNF protein] results in increased phosphorylation of RIPK3 protein (PMID 34942311)
- [benzyloxycarbonylvalyl-alanyl-aspartyl fluoromethyl ketone co-treated with TNF protein] promotes the reaction [RIPK3 protein binds to RIPK3 protein] (PMID 34942311)
- necrostatin-1 inhibits the reaction [ZFP91 protein promotes the reaction [[benzyloxycarbonylvalyl-alanyl-aspartyl fluoromethyl ketone co-treated with SM 164 co-treated with TNF protein] results in increased phosphorylation of RIPK3 protein]] (PMID 34942311)
- ZFP91 protein affects the reaction [[benzyloxycarbonylvalyl-alanyl-aspartyl fluoromethyl ketone co-treated with TNF protein] promotes the reaction [RIPK3 protein binds to RIPK3 protein]] (PMID 34942311)
- ZFP91 protein promotes the reaction [[benzyloxycarbonylvalyl-alanyl-aspartyl fluoromethyl ketone co-treated with SM 164 co-treated with TNF protein] results in increased phosphorylation of RIPK3 protein] (PMID 34942311)
- benzyloxycarbonylvalyl-alanyl-aspartyl fluoromethyl ketone inhibits the reaction [Cadmium results in decreased expression of RUNX2 protein] (PMID 33396178)
- benzyloxycarbonylvalyl-alanyl-aspartyl fluoromethyl ketone inhibits the reaction [Cadmium results in decreased expression of STC2 protein] (PMID 33396178)
- benzyloxycarbonylvalyl-alanyl-aspartyl fluoromethyl ketone inhibits the reaction [bisphenol A results in decreased expression of TJP1 mRNA] (PMID 33485121)

Effects on cell and tissue processes:
- benzyloxycarbonylvalyl-alanyl-aspartyl fluoromethyl ketone inhibits the reaction [gelsenicine results in increased apoptotic process], in Neurons, Cell Line, Tumor (PMID 35588915)
- benzyloxycarbonylvalyl-alanyl-aspartyl fluoromethyl ketone inhibits the reaction [[manganese chloride results in increased abundance of Manganese] which results in increased apoptotic process], in Cerebral Cortex, Neurons, Cells, Cultured (PMID 31676349)
- [benzyloxycarbonylvalyl-alanyl-aspartyl fluoromethyl ketone co-treated with SM 164 co-treated with TNF protein] results in decreased cellular metabolic process, in Fibroblasts, Cell Line (PMID 34942311)
- benzyloxycarbonylvalyl-alanyl-aspartyl fluoromethyl ketone inhibits the reaction [Cadmium Chloride results in decreased cellular metabolic process], in Lung, Epithelial Cells, Cell Line, Transformed (PMID 39587603)
- benzyloxycarbonylvalyl-alanyl-aspartyl fluoromethyl ketone inhibits the reaction [Cadmium results in decreased cellular metabolic process], in Osteoblasts, Cell Line, Transformed (PMID 33396178)
- benzyloxycarbonylvalyl-alanyl-aspartyl fluoromethyl ketone inhibits the reaction [gelsenicine results in decreased cellular metabolic process], in Neurons, Cell Line, Tumor (PMID 35588915)
- benzyloxycarbonylvalyl-alanyl-aspartyl fluoromethyl ketone inhibits the reaction [Matrines results in decreased cellular metabolic process], in Fetus, Hepatocytes, Cell Line (PMID 37716422)
- benzyloxycarbonylvalyl-alanyl-aspartyl fluoromethyl ketone inhibits the reaction [triptolide results in decreased cellular metabolic process], in Spermatocytes, Cell Line (PMID 38960301)
- ZFP91 protein promotes the reaction [[benzyloxycarbonylvalyl-alanyl-aspartyl fluoromethyl ketone co-treated with SM 164 co-treated with TNF protein] results in decreased cellular metabolic process], in Fibroblasts, Cell Line (PMID 34942311)
- benzyloxycarbonylvalyl-alanyl-aspartyl fluoromethyl ketone inhibits the reaction [[bisphenol A results in decreased epithelial cell-cell adhesion] which results in increased transport of fluorescein isothiocyanate dextran], in Colon, Epithelial Cells, Cell Line (PMID 33485121)
- [benzyloxycarbonylvalyl-alanyl-aspartyl fluoromethyl ketone co-treated with SM 164 co-treated with TNF protein] results in increased necrotic cell death, in Fibroblasts, Cell Line (PMID 34942311)
- benzyloxycarbonylvalyl-alanyl-aspartyl fluoromethyl ketone inhibits the reaction [7,8-Dihydro-7,8-dihydroxybenzo(a)pyrene 9,10-oxide results in increased necrotic cell death], in Kidney, Cell Line (PMID 24837741)
- ZFP91 protein promotes the reaction [[benzyloxycarbonylvalyl-alanyl-aspartyl fluoromethyl ketone co-treated with SM 164 co-treated with TNF protein] results in increased necrotic cell death], in Fibroblasts, Cell Line (PMID 34942311)
- [benzyloxycarbonylvalyl-alanyl-aspartyl fluoromethyl ketone co-treated with TNF protein] affects reactive oxygen species metabolic process, in Fibroblasts, Cell Line (PMID 34942311)
- [[benzyloxycarbonylvalyl-alanyl-aspartyl fluoromethyl ketone co-treated with TNF protein] affects reactive oxygen species metabolic process] which results in increased abundance of Reactive Oxygen Species, in Fibroblasts, Cell Line (PMID 34942311)
- ZFP91 protein promotes the reaction [[[benzyloxycarbonylvalyl-alanyl-aspartyl fluoromethyl ketone co-treated with TNF protein] affects reactive oxygen species metabolic process] which results in increased abundance of Reactive Oxygen Species], in Fibroblasts, Cell Line (PMID 34942311)
- benzyloxycarbonylvalyl-alanyl-aspartyl fluoromethyl ketone inhibits the reaction [[manganese chloride results in increased abundance of Manganese] which affects regulation of mitochondrial membrane potential], in Cerebral Cortex, Neurons, Cells, Cultured, Mitochondrial Membranes (PMID 31676349)
